Pathway figure: MicroRNA in Acromegaly: Involvement in the Pathogenesis and in the Response to First-Generation Somatostatin Receptor Ligands
Paper: MicroRNA in Acromegaly: Involvement in the Pathogenesis and in the Response to First-Generation Somatostatin Receptor Ligands. Daniel G. Henriques, et al. Int J Mol Sci. 2022 Aug;23(15):8653. PMC9368811, F3
Possible Mus musculus genes, matched automatically to the figure's text: ac, Aip, ap, Mir185

Caption: miRNAs involved in SST2 signaling. SST2 acts to inhibit adenylyl cyclase (AC) through inhibitory G protein. AIP also stimulates this inhibition. AC turns ATP into cyclic AMP (cAMP), which activates protein kinase A (PKA) that, through its pathway, leads to cell proliferation, growth, and hormone secretion. miR-34a targets AIP and G inhibitory subunit and it is also inhibited by AIP by unknown mechanisms. miR-185 directly targets SST2 mRNA and might play a role in decreasing SST2 levels. Figure adapted from “Activation of Protein Kinase A (PKA)”, by BioRender.com (2022). Retrieved from https://app.biorender.com/biorender-templates.
